Il-1B signaling in epileptogenesis
From insult to hyperexcitability: pharmacological targeting of MyD88 and JAK/STAT3 pathways in epilepsy. Ahmed M. Abdelaziz, et al. Inflammopharmacology. 2026 Apr 13;34(5). PMC13179195, F2

The role of il-1β signaling in epileptogenesis. This schematic highlights how interleukin-1β (IL-1β) acts as a central driver of neuronal hyperexcitability. The process begins when microglia, astrocytes, and immune cells produce pro-IL-1β, which is activated through the NLRP3 inflammasome and P2 × 7 receptor pathways. Once active, IL-1β binds to neuronal IL-1R1 receptors, triggering intracellular cascades, specifically MyD88 and PI3K/AKT/mTOR, that shift the brain’s chemical balance. By increasing glutamate release and NMDA receptor activity while simultaneously suppressing GABAergic inhibition, these pathways create a hyper-responsive neural environment conducive to epilepsy. Notably, the IL-1 receptor antagonist acts as a natural brake on this system by blocking IL-1R1 activation

Candidate Homo sapiens genes, from OCR of the figure and alias matching: NLRP3, MYD88, IL1R1, MTOR
